MNXR195443: Glyoxalate carboligase

Reaction: CO2 + 2-hydroxy-3-oxopropanoate = H(+) + 2 glyoxylate
Mass and charge balanced.
Compounds:
- CO2 (MNXM13; chebi:16526), CO2, charge 0, SMILES O=C=O
- 2-hydroxy-3-oxopropanoate (MNXM475; chebi:57978), C3H3O4, charge -1, SMILES O=CC(O)C(=O)[O-]
- H(+) (MNXM1; mnx:PROTON), H, charge 1, SMILES [H+]
- glyoxylate (MNXM69; chebi:36655), C2HO3, charge -1, SMILES O=CC(=O)[O-]
EC numbers: 4.1.1.47 (tartronate-semialdehyde synthase)

The same reaction in each source database:
- BiGG GLXCBL (Glyoxalate carboligase): CO2 CO2 + 2 Hydroxy 3 oxopropanoate C3H3O4 = 2 Glyoxylate + H+
- BiGG GLXCL (Glyoxalate carboligase): 2-Hydroxy-3-oxopropanoate + CO2 CO2 = 2 Glyoxylate + H+
- KEGG R00013 (glyoxylate carboxy-lyase (dimerizing; tartronate-semialdehyde-forming)): 2 Glyoxylate <=> 2-Hydroxy-3-oxopropanoate + CO2
- Rhea 10136: 2 glyoxylate + H(+) = 2-hydroxy-3-oxopropanoate + CO2
- ModelSEED rxn00010 (glyoxylate carboxy-lyase (dimerizing; tartronate-semialdehyde-forming); Glyoxylate carboxy-lyase (dimerizing); R00013; glyoxalate carboligase; glyoxylate carbo-ligase; glyoxylate carboxy-lyase (dimerizing; glyoxylate carboxy-lyase (dimerizing); glyoxylate carboxy-lyase (dimerizing, tartronate-semialdehyde-forming); glyoxylic carbo-ligase; hydroxymalonic semialdehyde carboxylase; tartronate semialdehyde carboxylase; tartronate-semialdehyde synthase; tartronate-semialdehyde-forming); tartronic semialdehyde carboxylase): 2 Glyoxalate + H+ = CO2 + Tartronate semialdehyde
- VMH GLXCL: h + 2 glyoxylate => Carbon dioxide + 2-Hydroxy-3-oxopropanoate
